Organisms with evidence: Arabidopsis thaliana
Source: MetaCyc

Reaction steps:
1. 1-oleoyl-2-oleoyl-phosphatidylcholine + oxygen + 2 ferrocytochrome b5 + 2 H+ => 1-oleoyl-2-linoleoyl-phosphatidylcholine + 2 H2O + 2 ferricytochrome b5 (EC 1.14.19.22)
   enzyme: 1-18:1-2-18:1-phosphatidylcholine 2-12-desaturase [Arabidopsis thaliana], encoded by FAD2 (At3g12120)
2. 1-oleoyl-2-linoleoyl-phosphatidylcholine + oxygen + 2 ferrocytochrome b5 + 2 H+ => 1-oleoyl-2-α-linolenoyl-phosphatidylcholine + 2 H2O + 2 ferricytochrome b5 (EC 1.14.19.25)
   enzyme: 1-18:1-2-18:2-phosphatidylcholine desaturase [Arabidopsis thaliana], encoded by FAD3 (At2g29980); located in endoplasmic reticulum membrane
3. 1-oleoyl-2-α-linolenoyl-phosphatidylcholine + oxygen + 2 ferrocytochrome b5 + 2 H+ => 1-linoleoyl-2-α-linolenoyl-phosphatidylcholine + 2 H2O + 2 ferricytochrome b5 (EC 1.14.19.22)
   enzyme: 1-18:1-2-18:3-phosphatidylcholine 1-12-desaturase [Arabidopsis thaliana], encoded by FAD2 (At3g12120)
4. 1-oleoyl-2-linoleoyl-phosphatidylcholine + oxygen + 2 ferrocytochrome b5 + 2 H+ => 1-linoleoyl-2-linoleoyl-phosphatidylcholine + 2 H2O + 2 ferricytochrome b5 (EC 1.14.19.22)
   enzyme: 1-18:1-2-18:2-phosphatidylcholine 1-12-desaturase [Arabidopsis thaliana], encoded by FAD2 (At3g12120)
   follows step 1
5. 1-oleoyl-2-oleoyl-phosphatidylcholine + oxygen + 2 ferrocytochrome b5 + 2 H+ => 1-linoleoyl-2-oleoyl-phosphatidylcholine + 2 H2O + 2 ferricytochrome b5 (EC 1.14.19.22)
   enzyme: 1-18:1-2-18:1-sn-glycerol-3-phosphocholine 1-12-desaturase [Arabidopsis thaliana], encoded by FAD2 (At3g12120)
6. 1-linoleoyl-2-oleoyl-phosphatidylcholine + oxygen + 2 ferrocytochrome b5 + 2 H+ => 1-linoleoyl-2-linoleoyl-phosphatidylcholine + 2 H2O + 2 ferricytochrome b5 (EC 1.14.19.22)
   enzyme: 1-18:2-2-18:1-phosphatidylcholine 2-12-desaturase [Arabidopsis thaliana], encoded by FAD2 (At3g12120)
7. 1-linoleoyl-2-linoleoyl-phosphatidylcholine + oxygen + 2 ferrocytochrome b5 + 2 H+ => 1-linoleoyl-2-α-linolenoyl-phosphatidylcholine + 2 H2O + 2 ferricytochrome b5 (EC 1.14.19.25)
   enzyme: 1-18:2-2-18:2-sn-glycerol-3-phosphocholine desaturase [Arabidopsis thaliana], encoded by FAD3 (At2g29980); located in endoplasmic reticulum membrane
   follows step 4
8. 1-linoleoyl-2-α-linolenoyl-phosphatidylcholine + oxygen + 2 ferrocytochrome b5 + 2 H+ => 1-α-linolenoyl-2-α-linolenoyl-phosphatidylcholine + 2 H2O + 2 ferricytochrome b5 (EC 1.14.19.25)
   enzyme: 1-18:2-2-18:3-phosphatidylcholine desaturase [Arabidopsis thaliana], encoded by FAD3 (At2g29980); located in endoplasmic reticulum membrane
   follows step 3
9. 1-linoleoyl-2-oleoyl-phosphatidylcholine + oxygen + 2 ferrocytochrome b5 + 2 H+ => 1-α-linolenoyl-2-oleoyl-phosphatidylcholine + 2 H2O + 2 ferricytochrome b5 (EC 1.14.19.25)
   enzyme: 1-18:2-2-18:1-phosphatidylcholine desaturase [Arabidopsis thaliana], encoded by FAD3 (At2g29980); located in endoplasmic reticulum membrane
   follows step 5
10. 1-α-linolenoyl-2-oleoyl-phosphatidylcholine + oxygen + 2 ferrocytochrome b5 + 2 H+ => 1-α-linolenoyl-2-linoleoyl-phosphatidylcholine + 2 H2O + 2 ferricytochrome b5 (EC 1.14.19.22)
   enzyme: 1-18:3-2-18:1-phosphatidylcholine 2-12-desaturase [Arabidopsis thaliana], encoded by FAD2 (At3g12120)
11. 1-linoleoyl-2-linoleoyl-phosphatidylcholine + oxygen + 2 ferrocytochrome b5 + 2 H+ => 1-α-linolenoyl-2-linoleoyl-phosphatidylcholine + 2 H2O + 2 ferricytochrome b5 (EC 1.14.19.25)
   enzyme: 1-18:2-2-18:2-sn-glycerol-3-phosphocholine desaturase [Arabidopsis thaliana], encoded by FAD3 (At2g29980); located in endoplasmic reticulum membrane
   follows step 4
12. 1-α-linolenoyl-2-linoleoyl-phosphatidylcholine + oxygen + 2 ferrocytochrome b5 + 2 H+ => 1-α-linolenoyl-2-α-linolenoyl-phosphatidylcholine + 2 H2O + 2 ferricytochrome b5 (EC 1.14.19.25)
   enzyme: 1-18:3-2-18:2-phosphatidylcholine desaturase [Arabidopsis thaliana], encoded by FAD3 (At2g29980); located in endoplasmic reticulum membrane
   follows step 10
13. 1-oleoyl-2-palmitoyl-phosphatidylglycerol + oxygen + 2 reduced ferredoxin [iron-sulfur] cluster + 2 H+ => 1-oleoyl-2-(3E)-hexadecenoyl-phosphatidylglycerol + 2 H2O + 2 oxidized ferredoxin [iron-sulfur] cluster (EC 1.14.19.43)
   enzyme: 1-18:1-2-16:0-phosphatidylglycerol desaturase, gene not recorded (protein palmitoyl-[glycerolipid] 3-(E) desaturase)
   enzyme: 1-18:1-2-16:0-phosphatidylglycerol desaturase [Arabidopsis thaliana], encoded by FAD4; located in chloroplast
14. 1-oleoyl-2-(3E)-hexadecenoyl-phosphatidylglycerol + oxygen + 2 reduced ferredoxin [iron-sulfur] cluster + 2 H+ => 1-linoleoyl-2-(3E)-hexadecenoyl-phosphatidylglycerol + 2 H2O + 2 oxidized ferredoxin [iron-sulfur] cluster (EC 1.14.19.23)
   enzyme: 1-18:1-2-trans-16:1-phosphatidylglycerol desaturase [Arabidopsis thaliana], encoded by FAD6 (At4g30950)
15. 1-oleoyl-2-palmitoyl-phosphatidylglycerol + oxygen + 2 reduced ferredoxin [iron-sulfur] cluster + 2 H+ => 1-linoleoyl-2-palmitoyl-phosphatidylglycerol + 2 H2O + 2 oxidized ferredoxin [iron-sulfur] cluster (EC 1.14.19.23)
   enzyme: 1-18:1-2-16:0-phosphatidylglycerol desaturase [Arabidopsis thaliana], encoded by FAD6 (At4g30950)
16. 1-linoleoyl-2-palmitoyl-phosphatidylglycerol + oxygen + 2 reduced ferredoxin [iron-sulfur] cluster + 2 H+ => 1-linoleoyl-2-(3E)-hexadecenoyl-phosphatidylglycerol + 2 H2O + 2 oxidized ferredoxin [iron-sulfur] cluster (EC 1.14.19.43)
   enzyme: 1-18:2-2-16:0-phosphatidylglycerol desaturase, gene not recorded (protein palmitoyl-[glycerolipid] 3-(E) desaturase)
   enzyme: 1-18:2-2-16:0-phosphatidylglycerol desaturase [Arabidopsis thaliana], encoded by FAD4; located in chloroplast
17. 1-linoleoyl-2-(3E)-hexadecenoyl-phosphatidylglycerol + oxygen + 2 reduced ferredoxin [iron-sulfur] cluster + 2 H+ => 1-α-linolenoyl-2-(3E)-hexadecenoyl-phosphatidylglycerol + 2 H2O + 2 oxidized ferredoxin [iron-sulfur] cluster (EC 1.14.19.35)
   enzyme: 1-18:2-2-trans-16:1-phosphatidylglycerol desaturase [Arabidopsis thaliana], encoded by FAD7 (At3g11170), FAD8 (At5g05580)
   follows step 14
18. 1-linoleoyl-2-palmitoyl-phosphatidylglycerol + oxygen + 2 reduced ferredoxin [iron-sulfur] cluster + 2 H+ => 1-α-linolenoyl-2-palmitoyl-phosphatidylglycerol + 2 H2O + 2 oxidized ferredoxin [iron-sulfur] cluster (EC 1.14.19.35)
   enzyme: 1-18:2-2-16:0-digalactosyldiacylglycerol desaturase [Arabidopsis thaliana], encoded by FAD7 (At3g11170)
   enzyme: 1-18:2-2-16:0-phosphatidylglycerol desaturase [Arabidopsis thaliana], encoded by FAD8 (At5g05580)
   follows step 15
19. 1-α-linolenoyl-2-palmitoyl-phosphatidylglycerol + oxygen + 2 reduced ferredoxin [iron-sulfur] cluster + 2 H+ => 1-α-linolenoyl-2-(3E)-hexadecenoyl-phosphatidylglycerol + 2 H2O + 2 oxidized ferredoxin [iron-sulfur] cluster (EC 1.14.19.43)
   enzyme: 1-18:3-2-16:0-phosphatidylglycerol desaturase, gene not recorded (protein palmitoyl-[glycerolipid] 3-(E) desaturase)
   enzyme: 1-18:3-2-16:0-phosphatidylglycerol desaturase [Arabidopsis thaliana], encoded by FAD4; located in chloroplast
20. 1-palmitoyl-2-oleoyl-phosphatidylcholine + oxygen + 2 ferrocytochrome b5 + 2 H+ => 1-palmitoyl-2-linoleoyl-phosphatidylcholine + 2 H2O + 2 ferricytochrome b5 (EC 1.14.19.22)
   enzyme: 1-16:0-2-18:1-phosphatidylcholine 2-12-desaturase [Arabidopsis thaliana], encoded by FAD2 (At3g12120)
21. 1-palmitoyl-2-linoleoyl-phosphatidylcholine + oxygen + 2 ferrocytochrome b5 + 2 H+ => 1-palmitoyl-2-α-linolenoyl-phosphatidylcholine + 2 H2O + 2 ferricytochrome b5 (EC 1.14.19.25)
   enzyme: 1-16:0-2-18:2-phosphatidylcholine desaturase [Arabidopsis thaliana], encoded by FAD3 (At2g29980); located in endoplasmic reticulum membrane

Genes (6): FAD2, FAD3, FAD4, FAD6, FAD7, FAD8

Pathway name: phospholipid desaturation

Identifier: PWY-762
Synonyms: fatty acid desaturation; polyunsaturated phospholipid biosynthesis
Pathway class: Phospholipid Biosynthesis
Expected taxonomic range: Viridiplantae
